MNXR196166: 4-hydroxy-3-methylbut-2-en-1-yl-diphosphate:oxidized ferredoxin oxidoreductase

Reaction: 2-C-methyl-D-erythritol 2,4-cyclic diphosphate (MNXM1168) + 2 a reduced ferredoxin [iron-sulfur] cluster (MNXM169) + 2 H(+) (MNXM1) = 1-hydroxy-2-methyl-2-(E)-butenyl 4-diphosphate (MNXM1370497) + 2 an oxidized ferredoxin [iron-sulfur] cluster (MNXM178) + H2O (WATER)
Mass and charge balanced.
Compounds:
- 2-C-methyl-D-erythritol 2,4-cyclic diphosphate (MNXM1168; chebi:58483), C5H10O9P2, charge -2, SMILES C[C@@]1(CO)OP(=O)([O-])OP(=O)([O-])OC[C@H]1O
- a reduced ferredoxin [iron-sulfur] cluster (MNXM169; metacycM:Reduced-ferredoxins), Fe2S2*8, charge 1, SMILES [*][*][Fe+2]1([*][*])[S-2][Fe+3]([*][*])([*][*])[S-2]1
- H(+) (MNXM1; mnx:PROTON), H, charge 1, SMILES [H+]
- 1-hydroxy-2-methyl-2-(E)-butenyl 4-diphosphate (MNXM1370497; biggM:h2mb4p), C5H10O8P2, charge -2, SMILES CC(=CCOP(=O)([O-])OP(=O)([O-])O)CO
- an oxidized ferredoxin [iron-sulfur] cluster (MNXM178; metacycM:Oxidized-ferredoxins), Fe2S2*8, charge 2, SMILES [*][*][Fe+3]1([*][*])[S-2][Fe+3]([*][*])([*][*])[S-2]1
- H2O (WATER; mnx:WATER), H2O, charge 0, SMILES [H]O[H]

The same reaction in each source database:
- BiGG HMBDPO_h (4-hydroxy-3-methylbut-2-en-1-yl-diphosphate:oxidized ferredoxin oxidoreductase): 2 Oxidized ferredoxin + 1-hydroxy-2-methyl-2-(E)-butenyl 4-diphosphate + H2O H2O = 2-C-methyl-D-erythritol 2,4-cyclodiphosphate + 2 Reduced ferredoxin + H+
- BiGG MECDPDH3_syn (2C-methyl-D-erythritol 2,4 cyclodiphosphate dehydratase (FRDX)): 1-hydroxy-2-methyl-2-(E)-butenyl 4-diphosphate + H2O H2O + 2 Oxidized ferredoxin = 2-C-methyl-D-erythritol 2,4-cyclodiphosphate + H+ + 2 Reduced ferredoxin
- BiGG MECDPDHf (2-C-methyl-D-erythritol 2,4 cyclodiphosphate dehydratase (ferredoxin utilizing)): 1-hydroxy-2-methyl-2-(E)-butenyl 4-diphosphate + H2O H2O + 2 Oxidized ferredoxin = 2-C-methyl-D-erythritol 2,4-cyclodiphosphate + H+ + 2 Reduced ferredoxin
